Organism: Solanum cheesmaniae (Galapagos Island tomato) (Lycopersicon cheesmaniae)

Member: DNA damage-binding protein 1, gene DDB1, UniProt Q6E7D1
  Location: Nucleus
  Function: Component of light signal transduction machinery. Involved in fruit pigmentation and fruit nutritional quality. Acts as a negative regulator of fruit pigmentation. Probably acts by participating in the CDD complex, a complex probably required to regulate the activity of ubiquitin conjugating enzymes. Repression of photomorphogenesis is probably mediated by ubiquitination and subsequent degradation of photomorphogenesis-promoting factors such as HY5 (By similarity).

Pathway: protein ubiquitination (protein modification) in Solanum cheesmaniae (Galapagos Island tomato) (Lycopersicon cheesmaniae).
